verlukast
Paracentrotus lividus, Comparative Toxicogenomics Database, MeSH C059141

Effects on cell and tissue processes:
- verlukast promotes the reaction [bisphenol A results in decreased embryonic cleavage], in Embryonic Structures (PMID 25127357)
